Pathway figure: Biodegradation mechanism of 1H-1,2,4-triazole by a newly isolated strain Shinella sp. NJUST26
Paper: Biodegradation mechanism of 1H-1,2,4-triazole by a newly isolated strain Shinella sp. NJUST26. Haobo Wu, et al. Sci Rep. 2016;6:29675. PMC4951651, F7

Caption: . Proposed metabolic pathway of TZ by NJUST26.
